Reaction: N-acetyl-beta-D-glucosamine + 6-phospho-alpha-D-mannose derivative = Glycoprotein N-acetyl-D-glucosaminyl-phospho-D-mannose + H2O
Not balanced or not checked.
Compounds:
- N-acetyl-beta-D-glucosamine (MNXM2138; chebi:28009), C8H15NO6, charge 0, SMILES CC(=O)N[C@@H]1[C@@H](O)[C@H](O)[C@@H](CO)O[C@H]1O
- 6-phospho-alpha-D-mannose derivative (MNXM731915; chebi:138010), C6H10O9P*, charge -2, SMILES [*]O[C@H]1O[C@H](COP(=O)([O-])[O-])[C@@H](O)[C@H](O)[C@@H]1O
- Glycoprotein N-acetyl-D-glucosaminyl-phospho-D-mannose (MNXM4604; keggC:C04755), C14H25NO14P*, charge 0, SMILES [*]O[C@H]1O[C@H](COP(=O)(O)O[C@H]2O[C@H](CO)[C@@H](O)[C@H](O)[C@H]2NC(C)=O)[C@@H](O)[C@H](O)[C@@H]1O
- H2O (WATER; mnx:WATER), H2O, charge 0, SMILES [H]O[H]

The same reaction in each source database:
- ModelSEED: H2O + Glycoprotein N-acetyl-D-glucosaminyl-phospho-D-mannose = H+ + N-Acetyl-beta-D-glucosamine + Glycoprotein phospho-D-mannose

Names: glycoprotein-N-acetyl-D-glucosaminyl-phospho-D-mannose N-acetyl-D-glucosaminylphosphohydrolase; 2-acetamido-2-deoxy-alpha-D-glucose 1-phosphodiester acetamidodeoxyglucohydrolase; N-acetylglucosamine-1-phosphodiester alpha-N-acetylglucosaminidase; R04373; alpha-N-acetyl-D-glucosamine-1-phosphodiester N-acetylglucosaminidase; alpha-N-acetylglucosaminyl phosphodiesterase; lysosomal alpha-N-acetylglucosaminidase; phosphodiester glycosidase
EC numbers: 3.1.4.45 (N-acetylglucosamine-1-phosphodiester alpha-N-acetylglucosaminidase)
Source identifiers: ModelSEED rxn15458
MetaNetX MNXR173376
